A compound

Properties:
Type: NRP
Organism: Mycobacterium smegmatis

The compound described above: Glycopeptidelipid
KEGG compound C15829

Cross-references:
PubChem: 47205154
ChEBI: 80114
